Olanzapine H1-Antihistamine Immune Response Action Pathway (SMP0175108, PW176795)

Organism: Homo sapiens
Category: Metabolite Pathway / Drug Action

Description
Olanzapine is an antipsychotic drug used in the management of schizophrenia, bipolar 1 disorder, and agitation associated with these disorders. H1-antihistamines interfere with the agonist action of histamine at the H1 receptor and are administered to attenuate inflammatory process in order to treat conditions such as allergic rhinitis, allergic conjunctivitis, and urticaria. H1-antihistamines act on H1 receptors in T-cells to inhibit the immune response, in blood vessels to constrict dilated blood vessels, and in smooth muscles of lungs and intestines to relax those muscles. H1-antihistamines interfere with the agonist action of histamine at the H1 receptor and are administered to attenuate inflammatory process in order to treat conditions such as allergic rhinitis, allergic conjunctivitis, and urticaria. Reducing the activity of the NF-κB immune response transcription factor through the phospholipase C and the phosphatidylinositol (PIP2) signalling pathways also decreases antigen presentation and the expression of pro-inflammatory cytokines, cell adhesion molecules, and chemotactic factors. Furthermore, lowering calcium ion concentration leads to increased mast cell stability which reduces further histamine release. First-generation antihistamines readily cross the blood-brain barrier and cause sedation and other adverse central nervous system (CNS) effects (e.g. nervousness and insomnia). Second-generation antihistamines are more selective for H1-receptors of the peripheral nervous system (PNS) and do not cross the blood-brain barrier. Consequently, these newer drugs elicit fewer adverse drug reactions.

Proteins
Nuclear factor NF-kappa-B p105 subunit (NFKB1, P19838); Inositol 1,4,5-trisphosphate receptor type 1 (ITPR1, Q14643); Protein kinase C alpha type (PRKCA, P17252); Voltage-dependent P/Q-type calcium channel subunit alpha-1A (CACNA1A, O00555); Voltage-dependent L-type calcium channel subunit beta-1 (CACNB1, Q02641); Voltage-dependent calcium channel subunit alpha-2/delta-2 (CACNA2D2, Q9NY47); Histamine H1 receptor (HRH1, P35367); Phospholipase

Genes in the diagram
PRKCB, GNAQ, PLCB1

Compounds and other labels in the diagram
Antigen; Calcium; diacylglycerol; Histamine; Inhibition; Inositol 1,4,5-trisphosphate; Olanzapine; Phosphatidylinositol 4,5-bisphosphate; Protein

References
PMID 22035879, PMID 7913608, PMID 2174351, PMID 29126136, PMID 11118617, PMID 10760467, PMID 9628581, PMID 7945203, PMID 7852357, PMID 7500840, PMID 11176968, PMID 10049321, PMID 8898206, PMID 1385409, PMID 1309651, PMID 7916667, PMID 9880589, PMID 10766861